Acetaldehyde
Caenorhabditis elegans, Comparative Toxicogenomics Database, MeSH D000079

Interactions in context:
- EAT-3 gene mutant form affects the susceptibility to Acetaldehyde (PMID 28602540)
- FZO-1 gene mutant form affects the susceptibility to Acetaldehyde (PMID 28602540)
- PINK-1 gene mutant form affects the susceptibility to Acetaldehyde (PMID 28602540)
